EST1 (SGD:S000004223)
Organism: Saccharomyces cerevisiae S288C
Type: Gene Ontology causal activity model

Annotated activities:
- EST1 has RNA binding; input TLC1 [physical interaction: PMID 12414733]
- EST1 acts in telomere maintenance via telomerase [direct assay: PMID 10898986]
- EST1 acts in regulation of telomere maintenance via telomerase [direct assay: PMID 27659693]
- EST1 acts in G-quadruplex DNA formation [direct assay: PMID 23376615]
- EST1 acts in telomere maintenance [mutant phenotype: PMID 2655926]
- EST1 has single-stranded DNA binding [direct assay: PMID 8985179]
- EST1 has telomeric repeat DNA binding [direct assay: PMID 17656141]
Other statements:
- EST1 (located in nucleolus) [direct assay: PMID 12101098]
- EST1 (located in nucleus) [direct assay: PMID 12101098]
- EST1 (part of telomerase holoenzyme complex) [direct assay: PMID 10898986]